S-adenosylmethioninamine:putrescine 3-aminopropyltransferase
KEGG reaction R01920

[Equation]
S-Adenosylmethioninamine + Putrescine <=> 5'-Methylthioadenosine + Spermidine

[Compounds]
  Putrescine (C00134, C4H12N2)
  5'-Methylthioadenosine (C00170, C11H15N5O3S)
  Spermidine (C00315, C7H19N3)
  S-Adenosylmethioninamine (C01137, C14H23N6O3S)

[Substrate-product pairs]
  5'-Methylthioadenosine / S-Adenosylmethioninamine (RC00021)
  Putrescine / Spermidine (RC00053)

[Pathways]
  Cysteine and methionine metabolism (map00270)
  Arginine and proline metabolism (map00330)
  Glutathione metabolism (map00480)
  Metabolic pathways (map01100)
  Biosynthesis of secondary metabolites (map01110)

[Modules]
  Methionine salvage pathway (M00034)
  Polyamine biosynthesis, arginine => agmatine => putrescine => spermidine (M00133)

[Enzymes]
  spermidine synthase (EC 2.5.1.16)

[Orthologs]
  spermidine synthase (speE, SRM, K00797): human SRM; budding yeast SPE3; Arabidopsis SPDS1, SPDS2, SPDS3; E. coli speE
  spermidine synthase / saccharopine dehydrogenase (NADP+, L-glutamate-forming) (SPE3-LYS9, K24034)

[Cross-references]
  RHEA: 12724
